Category: Anaplastic astrocytomas
Organism: Homo sapiens
Source: UniProt tissue, tissue

Members (2):
- EPHB6, PHF3